Regulated entity: SOX6
Type: protein
Organism: Homo sapiens
Identifier: P35712
Protein name: Transcription factor SOX-6

Curated causal relations that act on it:
1. CENPK (Centromere protein K) up-regulates the activity of SOX6 by binding.
  Evidence (PMID 10996314; Cricetulus griseus, CHO cell): Here we report the cloning of a novel cDNA, termed Solt, from a mouse testis cDNA library. Its gene product, Solt, interacts with the leucine zipper region of SoxLZ/Sox6. In transient transfection assays with SoxLZ/Sox6 containing the transactivation domain of herpes simplex virus VP16, the expression of a luciferase reporter gene under the control of a promoter containing a synthetic cis element that is bound by the HMG box of SoxLZ/Sox6 was poorly enhanced in the presence of Solt.
2. CDK5 (Cyclin-dependent kinase 5) down-regulates the quantity of SOX6 by phosphorylation.
  Evidence (PMID 24662752; Homo sapiens): GST-Sox6 was phosphorylated in vitro by Cdk5 and p35 (XREF_FIG). Inhibition of Cdk5 activity by DN Cdk5 and roscovitine increases the Sox6 expression in primary cortical neurons.
3. hsa-mir-17-3p-1 (microRNA) destabilizes SOX6 by post transcriptional regulation.
  Evidence (PMID 32946669; Mus musculus, MC3T3-E1(C4) cell): MiR-17-3p inhibits osteoblast differentiation by downregulating Sox6 expression
4. UBE2I (SUMO-conjugating enzyme UBC9) down-regulates the activity of SOX6 by sumoylation at Lys404 (VSPTGIkNEKRGTS), Lys417 (TSPVTQkVkDEAAAQP).
  Evidence (PMID 16442531; Homo sapiens): We show that SOX6 is modified in vitro and in vivo by small ubiquitin‐related modifier (SUMO) on two distinct sites. Mutation of both sites abolished SOX6 sumoylation and increased SOX6 transcriptional activity. SUMO dependent repression of SOX6 transcription was promoted by UBC9 whereas siRNA to UBC9, cotransfection of inactive UBC9 or a SUMO protease increased SOX6 transcriptional activity.
5. TRIP12 (E3 ubiquitin-protein ligase TRIP12) destabilizes SOX6 by ubiquitination.
  Evidence (PMID 23663701; Homo sapiens): In this article, we focused on Trip 12, an E3 ubiquitin ligase, which polyubiquitinates Sox6. Therefore, Sox6 is a specific substrate to Trip12, by which it is polyubiquitinated and degraded.